Data on one enzyme class from the literature (BRENDA) (part 1 of 3)
Reaction: methanol + 2 oxidized cytochrome cL = formaldehyde + 2 reduced cytochrome cL

Natural substrates and products:
- methanol + 2 cytochrome cGJ <=> formaldehyde + 2 reduced cytochrome cGJ; Methylorubrum extorquens, Methylorubrum extorquens NCIMB 9133, Methylorubrum extorquens DSM 1338, Methylorubrum extorquens ATCC 14718, Methylorubrum extorquens JCM 2805, Methylacidiphilum fumariolicum, Methylacidiphilum fumariolicum SolV [Featherston 2019, Versantvoort 2019b, Kalimuthu 2019, Featherston 2021]
- methanol + 2 oxidized cytochrome cGJ -> formaldehyde + 2 reduced cytochrome cGJ; Methylacidiphilum fumariolicum, Methylacidiphilum fumariolicum SolV [Versantvoort 2019a]
- methanol + 2 oxidized cytochrome cL -> formaldehyde + 2 reduced cytochrome cL; Methylacidiphilum fumariolicum, Methylorubrum extorquens, Methylacidiphilum fumariolicum SolV [Jahn 2020]
- methanol + oxidized cytochrome c XoxG -> formaldehyde + reduced cytochrome c XoxG; Methylomonas sp. LW13 [Zheng 2018]

Substrates and products:
- MDH activity is also spectrophotometrically monitored via the reduction of 2,6-dichlorophenolindophenol (DCPIP) by the MDH with either phenazine ethosulfate or phenazine methosulfate as mediator. XoxG exhibits an unusually low reduction potential. The reduction potential of XoxG may be specifically optimized for transfer of electrons from PQQ, bound to lighter LnIIIs, to the cytochrome; Methylorubrum extorquens, Methylorubrum extorquens NCIMB 9133, Methylorubrum extorquens DSM 1338, Methylorubrum extorquens ATCC 14718, Methylorubrum extorquens JCM 2805 [Featherston 2019]
- for assay of chromatography fractions during purifications, activity can be determined by reduction of 2,6-dichlorophenolindolphenol (DCPIP) using phenazine ethosulfate (PES) as an electron acceptor. Development of ddifferent assay methods, detailed overview; Methylorubrum extorquens, Methylorubrum extorquens NCIMB 9133, Methylorubrum extorquens DSM 1338, Methylorubrum extorquens ATCC 14718, Methylorubrum extorquens JCM 2805 [Featherston 2021]
- no activity with 2-propanol and formate; Methylacidiphilum fumariolicum, Methylacidiphilum fumariolicum SolV [Pol 2014]
- 1-butanol + phenazine ethosulfate -> butyraldehyde + reduced phenazine ethosulfate (100% activity compared to methanol); Methylacidiphilum fumariolicum, Methylacidiphilum fumariolicum SolV [Pol 2014]
- 1-butanol + phenazine ethosulfate <=> butyraldehyde + reduced phenazine ethosulfate (78.3% activity compared to methanol); Bradyrhizobium diazoefficiens, Bradyrhizobium diazoefficiens USDA110 [Wang 2019]
- 1-butanol + phenazine methosulfate <=> butyraldehyde + reduced phenazine methosulfate (more than 95% activity compared to methanol); Methylotenera mobilis, Methylomonas sp. LW13 [Huang 2018]
- 1-hexanol + phenazine ethosulfate -> hexaldehyde + reduced phenazine ethosulfate (100% activity compared to methanol); Methylacidiphilum fumariolicum, Methylacidiphilum fumariolicum SolV [Pol 2014]
- 1-hexanol + phenazine methosulfate <=> hexaldehyde + reduced phenazine methosulfate (more than 95% activity compared to methanol); Methylotenera mobilis, Methylomonas sp. LW13 [Huang 2018]
- 1-propanol + phenazine ethosulfate -> propionaldehyde + reduced phenazine ethosulfate (100% activity compared to methanol); Methylacidiphilum fumariolicum [Pol 2014]
- 1-propanol + phenazine ethosulfate <=> propionaldehyde + reduced phenazine ethosulfate (85.3% activity compared to methanol); Bradyrhizobium diazoefficiens, Bradyrhizobium diazoefficiens USDA110 [Wang 2019]
- 1-propanol + phenazine methosulfate <=> propionaldehyde + reduced phenazine methosulfate (more than 95% activity compared to methanol); Methylotenera mobilis, Methylomonas sp. LW13, Methylotenera mobilis JLW8 [Huang 2018]
- 2-propanol + phenazine ethosulfate <=> ? (0.775% activity compared to methanol); Bradyrhizobium diazoefficiens, Bradyrhizobium diazoefficiens USDA110 [Wang 2019]
- 2-propanol + phenazine methosulfate <=> ? (40% activity compared to methanol); Methylomonas sp. LW13 [Huang 2018]
- 2-propanol + phenazine methosulfate <=> ? (subtype XoxF4-1 shows 20% activity compared to methanol, subtype XoxF4-2 shows 5% activity compared to methanol); Methylotenera mobilis [Huang 2018]
- acetaldehyde + reduced phenazine ethosulfate -> ethanol + phenazine ethosulfate (less than 50% activity compared to methanol); Methylacidiphilum fumariolicum [Pol 2014]
- acetaldehyde + reduced phenazine methosulfate <=> ethanol + phenazine methosulfate (60% activity compared to methanol); Methylomonas sp. LW13 [Huang 2018]
- acetaldehyde + reduced phenazine methosulfate <=> ethanol + phenazine methosulfate (subtype XoxF4-1 shows 50% activity compared to methanol, subtype XoxF4-2 shows 15% activity compared to methanol); Methylotenera mobilis, Methylotenera mobilis JLW8 [Huang 2018]
- ethanol + phenazine ethosulfate -> acetaldehyde + reduced phenazine ethosulfate (100% activity compared to methanol); Methylacidiphilum fumariolicum [Pol 2014]
- ethanol + phenazine ethosulfate <=> acetaldehyde + reduced phenazine ethosulfate (93% activity compared to methanol); Bradyrhizobium diazoefficiens, Bradyrhizobium diazoefficiens USDA110 [Wang 2019]
- ethanol + phenazine methosulfate -> acetaldehyde + reduced phenazine methosulfate (best substrate for ExaF); Methylorubrum extorquens [Good 2019]
- ethanol + phenazine methosulfate <=> acetaldehyde + reduced phenazine methosulfate (highest activity); Methylorubrum extorquens [Good 2016]
- ethanol + phenazine methosulfate <=> acetaldehyde + reduced phenazine methosulfate (more than 95% activity compared to methanol); Methylotenera mobilis, Methylomonas sp. LW13, Methylotenera mobilis JLW8 [Huang 2018]
- formaldehyde + phenazine methosulfate + ? -> formate + reduced phenazine methosulfate + ?; Methylobacterium aquaticum, Methylobacterium aquaticum 22A [Yanpirat 2020]
- formaldehyde + reduced phenazine ethosulfate <=> methanol + phenazine ethosulfate (100% activity compared to methanol); Methylacidiphilum fumariolicum [Pol 2014]
- formaldehyde + reduced phenazine ethosulfate <=> methanol + phenazine ethosulfate (91.5% activity compared to methanol); Bradyrhizobium diazoefficiens [Wang 2019]
- formaldehyde + reduced phenazine methosulfate <=> methanol + phenazine methosulfate (more than 95% activity compared to methanol); Methylotenera mobilis, Methylomonas sp. LW13 [Huang 2018]
- formaldehyde + reduced phenazine methosulfate <=> methanol + phenazine methosulfate (the enzyme is 100times more efficient at oxidizing formaldehyde than methanol); Methylorubrum extorquens [Good 2016]
- methanol + 2 cytochrome cGJ <=> formaldehyde + 2 reduced cytochrome cGJ (electrochemic reaction, use of a Au/MU electrode for the electrontransfer process. The attenuation coefficient of DCPIP is known to be very sensitive to changes in pH, reactions with DCPIP are monitored at 600 nm); Methylacidiphilum fumariolicum, Methylacidiphilum fumariolicum SolV [Kalimuthu 2019]
- methanol + 2 cytochrome cGJ <=> formaldehyde + 2 reduced cytochrome cGJ (electrochemical redox reaction); Methylacidiphilum fumariolicum, Methylacidiphilum fumariolicum SolV [Versantvoort 2019b]
- methanol + 2 oxidized cytochrome cL -> formaldehyde + 2 reduced cytochrome cL (c-type cytochrome XoxG); Methylorubrum extorquens [Featherston 2019]
- methanol + phenazine ethosulfate -> formaldehyde + reduced phenazine ethosulfate; Methylorubrum extorquens, Methylacidiphilum fumariolicum, Methylacidiphilum fumariolicum SolV [Featherston 2019, Lumpe 2018, Jahn 2020]
- methanol + phenazine ethosulfate <=> formaldehyde + reduced phenazine ethosulfate (100% activity); Methylacidiphilum fumariolicum, Methylacidiphilum fumariolicum SolV, Bradyrhizobium diazoefficiens, Bradyrhizobium diazoefficiens USDA110 [Pol 2014, Wang 2019]
- methanol + phenazine methosulfate -> formaldehyde + reduced phenazine ethosulfate (methanol is the preferred substrate); Grimontia marina, Rhodovulum kholense, Grimontia marina CECT 8713, Rhodovulum kholense DSM 19783 [Huang 2021]
- methanol + phenazine methosulfate -> formaldehyde + reduced phenazine methosulfate; Methylorubrum extorquens, Methylotuvimicrobium buryatense, Methylotuvimicrobium buryatense 5GB1C, Methylomonas sp. LW13, Methylobacterium aquaticum, Methylobacterium aquaticum 22A, Bradyrhizobium sp., Methylotenera mobilis, Methylacidiphilum fumariolicum, Methylacidiphilum fumariolicum SolV, Methylotuvimicrobium buryatense 5G, Methylotenera mobilis JLW8 [Vu 2016, Deng 2018, Zheng 2018, Masuda 2018, Picone 2019, Yanpirat 2020]
- methanol + phenazine methosulfate -> formaldehyde + reduced phenazine methosulfate (best substrate for XoxF1); Methylorubrum extorquens [Good 2019]
- methanol + phenazine methosulfate -> formaldehyde + reduced phenazine methosulfate (methanol is the preferred substrate); Sinorhizobium meliloti, Methylorubrum extorquens, Bradyrhizobium diazoefficiens, Methylotenera mobilis, Methylomonas sp. LW13, Methyloversatilis discipulorum, Tistlia consotensis, Bradyrhizobium diazoefficiens USDA 110, Sinorhizobium meliloti 5A14, Methyloversatilis discipulorum FAM1, Methylotenera mobilis JLW8, Tistlia consotensis DSM 21585 [Huang 2021]
- methanol + phenazine methosulfate -> formaldehyde + reduced phenazine methosulfate (phenazine methosulfate or phenazine ethosulfate and DCPIP coupled assay is the method of choice for methynol dehydrogenasae kinetic analysis and can yield reproducible results when the components are handled correctly); Methylacidiphilum fumariolicum, Methylorubrum extorquens, Methylacidiphilum fumariolicum SolV [Jahn 2020]
- methanol + phenazine methosulfate <=> formaldehyde + reduced phenazine methosulfate; Methylorubrum extorquens [Good 2016]
- methanol + phenazine methosulfate <=> formaldehyde + reduced phenazine methosulfate (100% activity); Methylacidiphilum fumariolicum, Methylacidiphilum fumariolicum SolV, Methylotenera mobilis, Methylomonas sp. LW13, Methylotenera mobilis JLW8 [Pol 2014, Huang 2018]
- methanol + Wurster's Blue -> formaldehyde + ? (the one-electron acceptor and dye Wurster's Blue presents an easy method for routine methanol dehydrogenase assays, for example, identifying methanol dehydrogenase containing fractions during enzyme purification. Due to its low stability at alkaline pH, phenazine ethosulfate-2,6-dichlorophenolindophenol is preferable to Wurster's Blue as electron acceptor/dye for determining the kinetic parameters); Methylacidiphilum fumariolicum, Methylorubrum extorquens, Methylacidiphilum fumariolicum SolV [Jahn 2020]
- propionaldehyde + reduced phenazine methosulfate <=> 1-propanol + phenazine methosulfate (60% activity compared to methanol); Methylomonas sp. LW13 [Huang 2018]
- propionaldehyde + reduced phenazine methosulfate <=> 1-propanol + phenazine methosulfate (subtype XoxF4-1 shows 50% activity compared to methanol, subtype XoxF4-2 shows 15% activity compared to methanol); Methylotenera mobilis, Methylotenera mobilis JLW8 [Huang 2018]

Cofactors:
- 2,7,9-tricarboxypyrroloquinoline quinone (Eu-MDH harbours a redox active 2,7,9-tricarboxypyrroloquinoline quinone (PQQ) cofactor which is non-covalently bound but coordinates trivalent lanthanoid elements including Eu3+); Methylacidiphilum fumariolicum [Kalimuthu 2019]
- cytochrome cGJ; Methylacidiphilum fumariolicum [Kalimuthu 2019]
- cytochrome cGJ (XoxG exhibits an unusually low reduction potential with impact on physiological methanol oxidation, XoxG crystal structure and structure-function analysis. The heme c moiety, which is covalently attached to the protein through two thioether bonds to C95 and C98 via the signature CXXCH motif for heme attachment, is enclosed in a hydrophobic pocket formed by three core alpha-helices (helices I, III, and V). This binding motif leaves one of the heme edges open to solvent. Typical of most class I c-type cytochromes, the FeIII is axially ligated by a His residue contributed by helix I (H99) and a Met residue from the loop between helices III and V (M143). Unlike most other class I cytochromes c, XoxG lacks helix IV, and this region is instead a 19-residue loop, the end of which is partially disordered. Alignment of XoxG with the cytochrome c domain and the XoxF homology model with the dehydrogenase domain suggests a plausible XoxF binding interface on XoxG. In the model, the loops between helices I and II and between III and V in XoxG are positioned to interact with XoxF. The X-ray crystal structure of XoxG is solved to 2.71 A resolution); Methylorubrum extorquens [Featherston 2019]
- cytochrome cGJ (c-type cytochrome, XoxG, contains a heme-binding pocket. Recombinant expression in Escherichia coli strain BL21(DE3) and purification from periplasm, method overview. When La-, Ce-, and Nd-metalated XoxFs are assayed with XoxG as electron acceptor, the Vmax values are not significantly different for the three enzymes, but the Km for XoxG increases from 0.0025 mM for La-XoxF to 0.0076 mM for Nd-XoxF. Determination of extinction coefficients and redox potential); Methylorubrum extorquens [Featherston 2021]
- cytochrome cGJ (encoded by gene Mfumv2_1185, the cytochrome cL homologue from the strictly lanthanide-dependent, thermoacidophilic methanotroph Methylacidiphilum fumariolicum SolV is a fusion of a XoxG cytochrome and a periplasmic binding protein XoxJ. XoxGJ functions as the direct electron acceptor of its corresponding XoxF-type MDH and can sustain methanol turnover, when a secondary cytochrome is present as final electron acceptor. SolV cytochrome cGJ (XoxGJ) further displays a unique, red-shifted absorbance spectrum, with a Soret and Q bands at 440, 553 and 595 nm in the reduced state, respectively. VTVH-MCD spectroscopy reveals the presence of a low spin iron heme and the data further shows that the heme group exhibits minimal ruffling. The midpoint potential Em,pH7 of +240 mV is similar to other cytochrome cL type proteins but the midpoint potential of cytochrome cGJ is not influenced by lowering the pH. Covalently attached heme c moiety, the heme modification of SolV cytochrome cGJ, might stabilize it at lower pH and prevent the increase in midpoint potential); Methylacidiphilum fumariolicum [Versantvoort 2019b]
- heme (bound to XoxG); Methylorubrum extorquens [Featherston 2021]
- pyrroloquinoline quinone; Methylorubrum extorquens, Methylacidiphilum fumariolicum, Methylotuvimicrobium buryatense, Methylobacterium aquaticum [Good 2016, McSkimming 2018, Vu 2016, Chu 2016, Deng 2018, Masuda 2018, Good 2019]
- pyrroloquinoline quinone (PQQ, PQQ is synthesized in the cytosol, but the proteins that use it are periplasmic, it might bind to subunit XoxJ near or at residue W200, no binding to XoxJ mutant W200F. Metal-bound PQQ is bound at subunit XoxF); Methylorubrum extorquens [Featherston 2019]
- pyrroloquinoline quinone (PQQ, recombinant expression and binding analysis, method overview); Methylorubrum extorquens [Featherston 2021]
- pyrroloquinoline quinone (pyrroloquinoline quinone-containing enzyme); Bradyrhizobium sp., Methylotenera mobilis, Methylacidiphilum fumariolicum, Methylomonas sp. LW13, Methylorubrum extorquens, Methylobacterium aquaticum, Methylotuvimicrobium buryatense [Picone 2019, Good 2020, Friedman 2021]

Enzyme: EC 1.1.2.10: lanthanide-dependent methanol dehydrogenase.
Class: Oxidoreductases > Acting on the CH-OH group of donors > With a cytochrome as acceptor
Synonyms: Ce-MDH, Ce-XoxF, Ce3+-dependent XoxF1-MDH, Ce3+-induced methanol dehydrogenase, cerium dependent MDH, cerium-dependent methanol dehydrogenase, Eu-MDH, exaF, La-XoxF, La2+-MDH-like protein, La3+-dependent MDH, La3+-dependent methanol dehydrogenase, La3+-induced methanol dehydrogenase-like protein, lanthanide-dependent alcohol dehydrogenase, lanthanide-dependent MDH, lanthanide-dependent MeDH, lanthanide-dependent methanol dehydrogenase, lanthanide-dependent quinoid alcohol dehydrogenase, lanthanide-dependent XoxF-type MDH, lanthanide-dependent XoxF-type methanol dehydrogenase, lanthanidedependent XoxF-MDH, lanthanides-dependent MDH, lanthanoid-dependent methanol dehydrogenase, Ln-dependent EtDH, Ln-dependent ethanol dehydrogenase, Ln-dependent MDH, Ln-dependent MetDH, Ln-dependent methanol dehydrogenase, Ln-MDH, methanol dehydrogenase, Nd-XoxF, pyrroloquinoline quinone ethanol dehydrogenase, quinoprotein ethanol dehydrogenase, XoxF, XoxF dehydrogenase, XoxF methanol dehydrogenase, XoxF-MDH, XoxF-type MDH, XoxF-type methanol dehydrogenase, xoxF1, XoxF4-1, XoxF4-2, XoxF5, XoxF5-1, XoxF5-2, XoxF5-type MDH, XoxFMeDH, XoxJ
KEGG pathways: Methane metabolism; Microbial metabolism in diverse environments
MetaCyc pathways: methanol oxidation to formaldehyde I
Protein:
- Methylacidiphilum fumariolicum, Methylacidiphilum fumariolicum SolV, Novimethylophilus kurashikiensis, Novimethylophilus kurashikiensis La2-4T, Bradyrhizobium diazoefficiens, Bradyrhizobium diazoefficiens USDA110, Methylomonas sp. LW13, Methylotenera mobilis, Methylotenera mobilis JLW8, Methylacidiphilum fumariolicum SoIV, Methylorubrum extorquens, Methylotuvimicrobium buryatense, Methylotuvimicrobium buryatense 5GB1C, Methylobacterium radiotolerans, Methylobacterium radiotolerans NBRC15690, Methylobacterium aquaticum, Methylobacterium aquaticum 22A, Bradyrhizobium sp., Bradyrhizobium diazoefficiens USDA 110, Grimontia marina, Grimontia marina CECT 8713, Rhodovulum kholense, Rhodovulum kholense DSM 19783, Sinorhizobium meliloti, Sinorhizobium meliloti 5A14, Tistlia consotensis, Tistlia consotensis DSM 21585 [Versantvoort 2019a, Bogart 2015, Prejano 2017, Lumpe 2018, Pol 2014, Lv 2018, Wang 2019, Huang 2018, De Simone 2018, McSkimming 2018, Vu 2016, Chu 2016, Deng 2018, Hibi 2011, Zheng 2018, Masuda 2018, Nakagawa 2012, Good 2019, Versantvoort 2019b, Kalimuthu 2019, Picone 2019, Jahn 2020, Huang 2021]
- 22 sequence matches of lanthanide-dependent (XoxF type) methanol dehydrogenases are identified in the metaproteome of the bacterial community dominated by Proteobacteria inhabiting shale rock; Bradyrhizobium sp., Bradyrhizobium sp. Tv2a-2, Candidatus Filomicrobium marinum, Hyphomicrobium zavarzinii, Hyphomicrobium zavarzinii 1NES1, Methylobacterium sp. GXF4, Methyloferula stellata, Methylotenera mobilis, Rhodospirillales bacterium, Rhodospirillales bacterium URHD0088 [Roszczenko-Jasinska 2021]
- MAFF 211645 A0A7G1H3Z0; Bradyrhizobium sp. [Pastawan 2020]
- A0A0A8JZD4, A0A0A8K0T2, A0A0A8K4A4 (A0A0A8JZD4: 22 sequence matches of lanthanide-dependent (XoxF type) methanol dehydrogenases are identified in the metaproteome of the bacterial community dominated by Proteobacteria inhabiting shale rock; A0A0A8K0T2: 22 sequence matches of lanthanide-dependent (XoxF type) methanol dehydrogenases are identified in the metaproteome of the bacterial community dominated by Proteobacteria inhabiting shale rock; A0A0A8K4A4: 22 sequence matches of lanthanide-dependent (XoxF type) methanol dehydrogenases are identified in the metaproteome of the bacterial community dominated by Proteobacteria inhabiting shale rock); Methyloceanibacter caenitepidi [Roszczenko-Jasinska 2021]
- A0A0C6F7V8; Methylobacterium aquaticum, Methylobacterium aquaticum 22A [Picone 2019, Yanpirat 2020]
- A0A1E3VNN9 (22 sequence matches of lanthanide-dependent (XoxF type) methanol dehydrogenases are identified in the metaproteome of the bacterial community dominated by Proteobacteria inhabiting shale rock); Methyloceanibacter stevinii [Roszczenko-Jasinska 2021]
- A6J80_08640 (A0A1V0GRH2) (22 sequence matches of lanthanide-dependent (XoxF type) methanol dehydrogenases are identified in the metaproteome of the bacterial community dominated by Proteobacteria inhabiting shale rock); Paracoccus yeei [Roszczenko-Jasinska 2021]
- B2LME2; Methyloversatilis discipulorum, Methyloversatilis discipulorum FAM1 [Huang 2021]
- exaF (C5AXV8); Methylorubrum extorquens [Good 2016]
- F8JBP2 (22 sequence matches of lanthanide-dependent (XoxF type) methanol dehydrogenases are identified in the metaproteome of the bacterial community dominated by Proteobacteria inhabiting shale rock); Hyphomicrobium sp., Hyphomicrobium sp. MC1 [Roszczenko-Jasinska 2021]
- HYPDE_29963 (N0B5Z3), HYPDE_23343 (N0B8G3) (HYPDE_29963 (N0B5Z3): 22 sequence matches of lanthanide-dependent (XoxF type) methanol dehydrogenases are identified in the metaproteome of the bacterial community dominated by Proteobacteria inhabiting shale rock; HYPDE_23343 (N0B8G3): 22 sequence matches of lanthanide-dependent (XoxF type) methanol dehydrogenases are identified in the metaproteome of the bacterial community dominated by Proteobacteria inhabiting shale rock); Hyphomicrobium denitrificans, Hyphomicrobium denitrificans 1NES1 [Roszczenko-Jasinska 2021]
- moxF (P16027), moxI (P14775), moxG (P14774) (moxF (P16027), moxI (P14775), moxG (P14774): subunit 1/MoxF/XoxF, subunit 2/moxI/XoxJ, and cytochrome cL/moxG/XoxG; Methylobacterium extorquens); Methylorubrum extorquens [Featherston 2019]
- moxF (P16027), moxI (P14775), moxG (P14774) (subunit 1/MoxF/XoxF, subunit 2/moxI/XoxJ, and cytochrome cL/moxG/XoxG; Methylobacterium extorquens); Methylorubrum extorquens ATCC 14718, Methylorubrum extorquens DSM 1338, Methylorubrum extorquens JCM 2805, Methylorubrum extorquens NCIMB 9133, Methylorubrum extorquens [Featherston 2019, Featherston 2021]
- Mpe_A3393 (A2SLA7) (22 sequence matches of lanthanide-dependent (XoxF type) methanol dehydrogenases are identified in the metaproteome of the bacterial community dominated by Proteobacteria inhabiting shale rock); Methylibium petroleiphilum [Roszczenko-Jasinska 2021]
- Rsw2DRAFT_1616 (C8S0N8) (22 sequence matches of lanthanide-dependent (XoxF type) methanol dehydrogenases are identified in the metaproteome of the bacterial community dominated by Proteobacteria inhabiting shale rock); Rhodobacter sp. SW2 [Roszczenko-Jasinska 2021]
- TKWG_15965 (I3UDT0) (22 sequence matches of lanthanide-dependent (XoxF type) methanol dehydrogenases are identified in the metaproteome of the bacterial community dominated by Proteobacteria inhabiting shale rock); Advenella kashmirensis, Advenella kashmirensis DSM 17095 [Roszczenko-Jasinska 2021]
- W911_13290 (V5SGT2) (22 sequence matches of lanthanide-dependent (XoxF type) methanol dehydrogenases are identified in the metaproteome of the bacterial community dominated by Proteobacteria inhabiting shale rock); Hyphomicrobium nitrativorans, Hyphomicrobium nitrativorans NL23 [Roszczenko-Jasinska 2021]
- X5Q003 (22 sequence matches of lanthanide-dependent (XoxF type) methanol dehydrogenases are identified in the metaproteome of the bacterial community dominated by Proteobacteria inhabiting shale rock); Mesorhizobium sp. LSJC280B00 [Roszczenko-Jasinska 2021]
- xoxF (A0A3F2YLY8); Methylotuvimicrobium buryatense, Methylotuvimicrobium buryatense 5G [Picone 2019, Friedman 2021]
- xoxF1 (C5B120); Methylorubrum extorquens [Picone 2019, Wang 2020, Good 2020, Jahn 2020]

References:
[Good 2016] Good, N.M.; Vu, H.N.; Suriano, C.J.; Subuyuj, G.A.; Skovran, E.; Martinez-Gomez, N.C. Pyrroloquinoline quinone ethanol dehydrogenase in Methylobacterium extorquens AM1 extends lanthanide-dependent metabolism to multicarbon substrates (2016), J. Bacteriol., 198, 3109-3118 .
[Versantvoort 2019a] Versantvoort, W.; Pol, A.; Daumann, L.J.; Larrabee, J.A.; Strayer, A.H.; Jetten, M.S.M.; van Niftrik, L.; Reimann, J.; Op den Camp, H.J.M. Characterization of a novel cytochrome cGJ as the electron acceptor of XoxF-MDH in the thermoacidophilic methanotroph Methylacidiphilum fumariolicum SolV (2019), Biochim. Biophys. Acta Proteins Proteom., 1867, 595-603 .
[Featherston 2019] Featherston, E.R.; Rose, H.R.; McBride, M.J.; Taylor, E.M.; Boal, A.K.; Cotruvo, J.A. Biochemical and structural characterization of XoxG and XoxJ and their roles in lanthanide-dependent methanol dehydrogenase activity (2019), ChemBioChem, 20, 2360-2372 .
[Bogart 2015] Bogart, J.A.; Lewis, A.J.; Schelter, E.J. DFT study of the active site of the XoxF-type natural, cerium-dependent methanol dehydrogenase enzyme (2015), Chemistry, 21, 1743-1748 .
[Prejano 2017] Prejano, M.; Marino, T.; Russo, N. How can methanol dehydrogenase from Methylacidiphilum fumariolicum work with the alien CeIII ion in the active center? A theoretical study (2017), Chemistry, 23, 8652-8657 .
[Lumpe 2018] Lumpe, H.; Pol, A.; Op den Camp, H.J.M.; Daumann, L.J. Impact of the lanthanide contraction on the activity of a lanthanide-dependent methanol dehydrogenase - a kinetic and DFT study (2018), Dalton Trans., 47, 10463-10472 .
[Pol 2014] Pol, A.; Barends, T.R.; Dietl, A.; Khadem, A.F.; Eygensteyn, J.; Jetten, M.S.; Op den Camp, H.J. Rare earth metals are essential for methanotrophic life in volcanic mudpots (2014), Environ. Microbiol., 16, 255-264 .
[Lv 2018] Lv, H.; Sahin, N.; Tani, A. Isolation and genomic characterization of Novimethylophilus kurashikiensis gen. nov. sp. nov., a new lanthanide-dependent methylotrophic species of Methylophilaceae (2018), Environ. Microbiol., 20, 1204-1223 .
[Wang 2019] Wang, L.; Suganuma, S.; Hibino, A.; Mitsui, R.; Tani, A.; Matsumoto, T.; Ebihara, A.; Fitriyanto, N.A.; Pertiwiningrum, A.; Shimada, M.; Hayakawa, T.; Nakagawa, T. Lanthanide-dependent methanol dehydrogenase from the legume symbiotic nitrogen-fixing bacterium Bradyrhizobium diazoefficiens strain USDA110 (2019), Enzyme Microb. Technol., 130, 109371 .
[Huang 2018] Huang, J.; Yu, Z.; Chistoserdova, L. Lanthanide-dependent methanol dehydrogenases of XoxF4 and XoxF5 clades are differentially distributed among methylotrophic bacteria and they reveal different biochemical properties (2018), Front. Microbiol., 9, 1366 .
[De Simone 2018] De Simone, G.; Polticelli, F.; Aime, S.; Ascenzi, P. Lanthanides-based catalysis in eukaryotes (2018), IUBMB Life, 70, 1067-1075 .
[McSkimming 2018] McSkimming, A.; Cheisson, T.; Carroll, P.J.; Schelter, E.J. Functional synthetic model for the lanthanide-dependent quinoid alcohol dehydrogenase active site (2018), J. Am. Chem. Soc., 140, 1223-1226 .
[Vu 2016] Vu, H.N.; Subuyuj, G.A.; Vijayakumar, S.; Good, N.M.; Martinez-Gomez, N.C.; Skovran, E. Lanthanide-dependent regulation of methanol oxidation systems in Methylobacterium extorquens AM1 and their contribution to methanol growth (2016), J. Bacteriol., 198, 1250-1259 .
[Chu 2016] Chu, F.; Lidstrom, M.E. XoxF acts as the predominant methanol dehydrogenase in the type I methanotroph Methylomicrobium buryatense (2016), J. Bacteriol., 198, 1317-1325 .
[Deng 2018] Deng, Y.W.; Ro, S.Y.; Rosenzweig, A.C. Structure and function of the lanthanide-dependent methanol dehydrogenase XoxF from the methanotroph Methylomicrobium buryatense 5GB1C (2018), J. Biol. Inorg. Chem., 23, 1037-1047 .
[Hibi 2011] Hibi, Y.; Asai, K.; Arafuka, H.; Hamajima, M.; Iwama, T.; Kawai, K. Molecular structure of La3+-induced methanol dehydrogenase-like protein in Methylobacterium radiotolerans (2011), J. Biosci. Bioeng., 111, 547-549 .
[Zheng 2018] Zheng, Y.; Huang, J.; Zhao, F.; Chistoserdova, L. Physiological effect of XoxG(4) on lanthanide-dependent methanotrophy (2018), mBio, 9, e02430-17 .
[Masuda 2018] Masuda, S.; Suzuki, Y.; Fujitani, Y.; Mitsui, R.; Nakagawa, T.; Shintani, M.; Tani, A. Lanthanide-dependent regulation of methylotrophy in Methylobacterium aquaticum strain 22A (2018), mSphere, 3, e00462-17 .
[Nakagawa 2012] Nakagawa, T.; Mitsui, R.; Tani, A.; Sasa, K.; Tashiro, S.; Iwama, T.; Hayakawa, T.; Kawai, K. A catalytic role of XoxF1 as La3+-dependent methanol dehydrogenase in Methylobacterium extorquens strain AM1 (2012), PLoS ONE, 7, e50480 .
[Good 2019] Good, N.M.; Moore, R.S.; Suriano, C.J.; Martinez-Gomez, N.C. Contrasting in vitro and in vivo methanol oxidation activities of lanthanide-dependent alcohol dehydrogenases XoxF1 and ExaF from Methylobacterium extorquens AM1 (2019), Sci. Rep., 9, 4248 .
[Versantvoort 2019b] Versantvoort, W.; Pol, A.; Daumann, L.J.; Larrabee, J.A.; Strayer, A.H.; Jetten, M.S.M.; van Niftrik, L.; Reimann, J.; Op den Camp, H.J.M. Characterization of a novel cytochrome cGJ as the electron acceptor of XoxF-MDH in the thermoacidophilic methanotroph Methylacidiphilum fumariolicum SolV (2019), Biochim. Biophys. Acta, 1867, 595-603 .
[Kalimuthu 2019] Kalimuthu, P.; Daumann, L.J.; Pol, A.; Op den Camp, H.J.M.; Bernhardt, P.V. Electrocatalysis of a europium-dependent bacterial methanol dehydrogenase with its physiological electron-acceptor cytochrome cGJ (2019), Chemistry, 25, 8760-8768 .
[Picone 2019] Picone, N.; Op den Camp, H.J. Role of rare earth elements in methanol oxidation (2019), Curr. Opin. Chem. Biol., 49, 39-44 .
[Wang 2020] Wang, L.; Hibino, A.; Suganuma, S.; Ebihara, A.; Iwamoto, S.; Mitsui, R.; Tani, A.; Shimada, M.; Hayakawa, T.; Nakagawa, T. Preference for particular lanthanide species and thermal stability of XoxFs in Methylorubrum extorquens strain AM1 (2020), Enzyme Microb. Technol., 136, 109518 .
[Roszczenko-Jasinska 2021] Roszczenko-Jasinska, P.; Krucon, T.; Stasiuk, R.; Matlakowska, R. Occurrence of XoxF-type methanol dehydrogenases in bacteria inhabiting light lanthanide-rich shale rock (2021), FEMS Microbiol. Ecol., 97, fiaa259 .
[Good 2020] Good, N.M.; Fellner, M.; Demirer, K.; Hu, J.; Hausinger, R.P.; Martinez-Gomez, N.C. Lanthanide-dependent alcohol dehydrogenases require an essential aspartate residue for metal coordination and enzymatic function (2020), J. Biol. Chem., 295, 8272-8284 .
[Jahn 2020] Jahn, B.; Jonasson, N.S.W.; Hu, H.; Singer, H.; Pol, A.; Good, N.M.; den Camp, H.J.M.O.; Martinez-Gomez, N.C.; Daumann, L.J. Understanding the chemistry of the artificial electron acceptors PES, PMS, DCPIP and Wursters Blue in methanol dehydrogenase assays (2020), J. Biol. Inorg. Chem., 25, 199-212 .
[Pastawan 2020] Pastawan, V.; Suganuma, S.; Mizuno, K.; Wang, L.; Tani, A.; Mitsui, R.; Nakamura, K.; Shimada, M.; Hayakawa, T.; Fitriyanto, N.A.; Nakagawa, T. Regulation of lanthanide-dependent methanol oxidation pathway in the legume symbiotic nitrogen-fixing bacterium Bradyrhizobium sp. strain Ce-3 (2020), J. Biosci. Bioeng., 130, 582-587 .
[Friedman 2021] Friedman, R. Preferential binding of lanthanides to methanol dehydrogenase evaluated with density functional theory (2021), J. Phys. Chem. B, 125, 2251-2257 .
[Featherston 2021] Featherston, E.R.; Mattocks, J.A.; Tirsch, J.L.; Cotruvo, J.A. Heterologous expression, purification, and characterization of proteins in the lanthanome (2021), Methods Enzymol., 650, 119-157 .
[Huang 2021] Huang, J.; Zheng, Y.; Groom, J.; Yu, Z.; Chistoserdova, L. Expression, purification and properties of the enzymes involved in lanthanide-dependent alcohol oxidation XoxF4, XoxF5, ExaF/PedH, and XoxG4 (2021), Methods Enzymol., 650, 81-96 .
[Yanpirat 2020] Yanpirat, P.; Nakatsuji, Y.; Hiraga, S.; Fujitani, Y.; Izumi, T.; Masuda, S.; Mitsui, R.; Nakagawa, T.; Tani, A. Lanthanide-dependent methanol and formaldehyde oxidation in Methylobacterium aquaticum strain 22A (2020), Microorganisms, 8, 822 .